Caption: Chemical interaction between rice and other organisms within the soil. The fungus Gibberella fujikuroi produces gibberellins that affect rice growth. Rice strigolactone biosynthesis is largely resolved and studies with mutants demonstrate their role in the recruitment of beneficial microbes, including arbuscular mycorrhizal fungi (AMF), and are used as a host-presence cue by the parasitic plant Striga. Biosynthetic pathway elucidation and mutant generation demonstrated that certain diterpenoid oryzalexins, phytocassanes, and momilactones are inhibitors of pathogenic fungi and nematodes, as well as being allelopathic and promote recruitment of beneficial microbes
Paper: The role of isoprenoids in the chemical interaction between plants and other organisms in their rhizosphere. Harro Bouwmeester, et al. aBIOTECH. 2025 Dec;6(4). PMC12647503, F2
Pathway figure: Chemical interaction between rice and other organisms within the soil
